Organism: Colwellia psychrerythraea (strain 34H / ATCC BAA-681) (Vibrio psychroerythus)

Sub-pathway: protein N(6)-(lipoyl)lysine from octanoyl-[acyl-carrier-protein]
Step 1 of 2: Octanoyltransferase, gene lipB (CPS_1710), UniProt Q484R7, EC 2.3.1.181
  octanoyl-[ACP] + L-lysyl-[protein] = N(6)-octanoyl-L-lysyl-[protein] + holo-[ACP] + H(+) [RHEA:17665]
  Location: Cytoplasm
  Evidence for the pathway: by sequence model
Step 2 of 2: Lipoyl synthase, gene lipA (CPS_1709), UniProt Q484R8, EC 2.8.1.8
  [[Fe-S] cluster scaffold protein carrying a second [4Fe-4S](2+) cluster] + N(6)-octanoyl-L-lysyl-[protein] + 2 oxidized [2Fe-2S]-[ferredoxin] + 2 S-adenosyl-L-methionine + 4 H(+) = [[Fe-S] cluster scaffold protein] + N(6)-[(R)-dihydrolipoyl]-L-lysyl-[protein] + 4 Fe(3+) + 2 hydrogen sulfide + 2 5'-deoxyadenosine + 2 L-methionine + 2 reduced [2Fe-2S]-[ferredoxin] [RHEA:16585]
  Cofactors: [4Fe-4S] cluster
  Location: Cytoplasm
  Function: Catalyzes the radical-mediated insertion of two sulfur atoms into the C-6 and C-8 positions of the octanoyl moiety bound to the lipoyl domains of lipoate-dependent enzymes, thereby converting the octanoylated domains into lipoylated derivatives.
  Evidence for the pathway: by sequence model

Pathway: protein lipoylation via endogenous pathway (protein modification) in Colwellia psychrerythraea (strain 34H / ATCC BAA-681) (Vibrio psychroerythus).
